Organism: Trichlorobacter lovleyi (strain ATCC BAA-1151 / DSM 17278 / SZ) (Geobacter lovleyi)

Sub-pathway: deamido-NAD(+) from nicotinate D-ribonucleotide
Step 1 of 1: Probable nicotinate-nucleotide adenylyltransferase, gene nadD (Glov_3632), UniProt B3E3R0, EC 2.7.7.18
  nicotinate beta-D-ribonucleotide + ATP + H(+) = deamido-NAD(+) + diphosphate [RHEA:22860]
  Function: Catalyzes the reversible adenylation of nicotinate mononucleotide (NaMN) to nicotinic acid adenine dinucleotide (NaAD).
  Evidence for the pathway: by sequence model

Sub-pathway: NAD(+) from deamido-NAD(+) (ammonia route)
Step 1 of 1: NH(3)-dependent NAD(+) synthetase, gene nadE (Glov_2228), UniProt B3E4K8, EC 6.3.1.5
  deamido-NAD(+) + NH4(+) + ATP = AMP + diphosphate + NAD(+) + H(+) [RHEA:21188]
  Function: Catalyzes the ATP-dependent amidation of deamido-NAD to form NAD. Uses ammonia as a nitrogen source.
  Evidence for the pathway: by sequence model

Pathway: NAD(+) biosynthesis (cofactor biosynthesis) in Trichlorobacter lovleyi (strain ATCC BAA-1151 / DSM 17278 / SZ) (Geobacter lovleyi).
